Riboflavin kinase (FMN1, YDR236C, UniProt Q03778); also called Flavin mononucleotide kinase 1

Organism: Saccharomyces cerevisiae S288C
EC: 2.7.1.26
Location: Microsome. Mitochondrion inner membrane. Endoplasmic reticulum (Potential).
General function: Involved in riboflavin kinase activity
Specific function: Catalyzes the phosphorylation of riboflavin (vitamin B2) to form flavin mononucleotide (FMN) coenzyme

Pathways:
Riboflavin metabolism (PW002443); Riboflavin metabolism (ec00740)

Reactions:
Adenosine triphosphate + Riboflavin => ADP + Flavin Mononucleotide
Riboflavin + Adenosine triphosphate => Flavin Mononucleotide + hydron + ADP

Metabolites:
Flavin Mononucleotide; Adenosine triphosphate; Riboflavin; hydron; ADP

Gene Ontology:
Function: riboflavin kinase activity; catalytic activity; transferase activity; transferase activity, transferring phosphorus-containing groups; kinase activity
Process: riboflavin metabolic process; riboflavin biosynthetic process; metabolic process; nitrogen compound metabolic process

References:
PMID 9169867, PMID 17322287, PMID 10887197, PMID 14562106, PMID 18407956